Biosynthesis of anditomin in Aspergillus stellatus

Organism: Aspergillus stellatus (NCBI taxon 1549217)
Biosynthetic class: terpene
Locus: AB981314.1, positions 101-31032. Evidence linking the locus to the compound: Enzymatic assays
Annotation: completeness unknown, quality questionable.

Compounds
anditomin: SMILES C=C1C2C(=O)[C@]3(C)C[C@@H]4C(=O)OC[C@]14[C@@]1(CC[C@H]4C(C)(C)OC(=O)C=C[C@]4(C)[C@H]21)C3; database ids pubchem:91820511, npatlas:NPA032767

Genes, in cluster order
BAP81855.1 (293 aa, - strand): AndA. predicted role: biosynthetic, additional; domains PhyH
BAP81856.1 (236 aa, + strand): AndB
BAP81857.1 (252 aa, + strand): AndC. predicted role: biosynthetic, additional
BAP81858.1 (327 aa, - strand): AndD. predicted role: biosynthetic, additional; domains ubiA
BAP81859.1 (471 aa, - strand): AndE. predicted role: other
BAP81860.1 (285 aa, + strand): AndF. predicted role: biosynthetic, additional; domains PhyH
BAP81861.1 (481 aa, - strand): AndG. predicted role: biosynthetic, additional; domains Transferase
BAP81862.1 (337 aa, + strand): AndH. predicted role: biosynthetic, additional
BAP81863.1 (290 aa, + strand): AndI. predicted role: biosynthetic, additional; domain order PKS_KR
BAP81864.1 (633 aa, - strand): AndJ. predicted role: biosynthetic, additional; domains Pyr_redox_2
BAP81865.1 (865 aa, + strand): AndK. predicted role: biosynthetic, additional; domains p450
BAP81866.1 (177 aa, - strand): AndL
BAP81867.1 (2430 aa, + strand): AndM. predicted role: biosynthetic; domain order PKS_KS(Iterative-KS) - PKS_AT - PKS_DH - PP-binding - cMT

References: PMID 25216349, doi:10.1021/ja508127q